MNXR164439: (S)-methylmalonyl-CoA decarboxylase (sodium-transporting)

Reaction: (S)-methylmalonyl-CoA [side 1] + H(+) [side 1] + Na(+) [side 1] = propanoyl-CoA [side 1] + CO2 [side 1] + Na(+) [side 2]
Mass and charge balanced. Transport between compartments.
Compounds:
- (S)-methylmalonyl-CoA (MNXM1107904; chebi:57327), C25H35N7O19P3S, charge -5, SMILES C[C@@H](C(=O)[O-])C(=O)SCCNC(=O)CCNC(=O)[C@H](O)C(C)(C)COP(=O)([O-])OP(=O)([O-])OC[C@H]1O[C@@H](N2C=NC3=C2N=CN=C3N)[C@H](O)[C@@H]1OP(=O)([O-])[O-]
- H(+) (MNXM1; mnx:PROTON), H, charge 1, SMILES [H+]
- Na(+) (MNXM27; chebi:29101), Na, charge 1, SMILES [Na+]
- propanoyl-CoA (MNXM1364266; chebi:57392), C24H36N7O17P3S, charge -4, SMILES CCC(=O)SCCNC(=O)CCNC(=O)[C@H](O)C(C)(C)COP(=O)([O-])OP(=O)([O-])OC[C@H]1O[C@@H](N2C=NC3=C2N=CN=C3N)[C@H](O)[C@@H]1OP(=O)([O-])[O-]
- CO2 (MNXM13; chebi:16526), CO2, charge 0, SMILES O=C=O
EC numbers: 7.2.4.3 ((S)-methylmalonyl-CoA decarboxylase (sodium-transporting))

The same reaction in each source database:
- MetaCyc RXN-19738: (S)-methylmalonyl-CoA [inside] + H+ [outside] + Na+ [inside] => CO2 [inside] + propanoyl-CoA [inside] + Na+ [outside]
